Caspase 6 complex
Type: complex
Organism: Homo sapiens
Identifier: SIGNOR-C228
Members: CASP6

Curated causal relations that act on it:
- CASP6 (Caspase-6) is a component of Caspase 6 complex (complex); regulator modified by cleavage:Asp23.
  Evidence (PMID 21621544): It is generally recognized that effector caspases undergo proteolytic cleavage of the inactive zymogen at a specific aspartate residue, resulting in a large N-terminal p20 polypeptide chain and a small C-terminal p10 polypeptide chain, leading to a p202/p102 tetramer.